MNXR103304: PSSA2 hs 18 2 18 2

Reaction: Pe hs 18 2 18 2 (MNXM148414) + L-serine (MNXM737787) = Ps hs 18 2 18 2 (MNXM148489) + ethanolamine (MNXM218)
Not balanced or not checked.
Compounds:
- Pe hs 18 2 18 2 (MNXM148414; biggM:pe_hs_18_2_18_2)
- L-serine (MNXM737787; chebi:33384), C3H7NO3, charge 0, SMILES [NH3+][C@@H](CO)C(=O)[O-]
- Ps hs 18 2 18 2 (MNXM148489; biggM:ps_hs_18_2_18_2)
- ethanolamine (MNXM218; chebi:57603), C2H8NO, charge 1, SMILES [NH3+]CCO

The same reaction in each source database:
- BiGG PSSA2_hs_18_2_18_2 (PSSA2 hs 18 2 18 2): Ethanolamine + Ps hs 18 2 18 2[c] = L-Serine + Pe hs 18 2 18 2[c]
